MCF2 (MCF.2 cell line derived transforming sequence)
Signalling relations curated in SPIKE. Organism: Homo sapiens.

- Upstream: TNK2 activates (+) MCF2 by phosphorylation [Kato-Stankiewicz 2001, PMID 11394904]
- Interacts with: NME1 [PMID 18470881]; RDX [PMID 9681826]